# ACAT1, acetyl-CoA acetyltransferase 1 (Homo sapiens)

Lipid-related gene in the LIPID MAPS Proteome Database (LMP000040). Gene ID 38. UniProt P24752.

Synonyms: ACAT; MAT; T2; THIL
Map Location: 11q22.3
EC Number: 2.3.1.9
Summary: This gene encodes a mitochondrially localized enzyme that catalyzes the reversible formation of acetoacetyl-CoA from two molecules of acetyl-CoA. Defects in this gene are associated with 3-ketothiolase deficiency, an inborn error of isoleucine catabolism characterized by urinary excretion of 2-methyl-3-hydroxybutyric acid, 2-methylacetoacetic acid, tiglylglycine, and butanone. [provided by RefSeq, Feb 2009]
Biophysicochemical Properties: Kinetic parameters: KM=4 uM for acetoacetyl coenzyme A ; KM=20 uM for coenzyme A ; KM=8 uM for 2-methylacetoacetyl coenzyme A ; KM=508 uM for acetyl coenzyme A ;
Catalytic Activity: 2 acetyl-CoA = CoA + acetoacetyl-CoA. {ECO
Disease: 3-ketothiolase deficiency (3KTD) [MIM
Enzyme Regulation: Activated by potassium ions, but not sodium ions.
Function: Plays a major role in ketone body metabolism.
Ptm: Succinylation at Lys-268, adjacent to a coenzyme A binding site. Desuccinylated by SIRT5 (By similarity).
Similarity: Belongs to the thiolase family.
Subcellular Location: Mitochondrion.
Subunit: Homotetramer.
KEGG pathways: Carbon metabolism; Terpenoid backbone biosynthesis
BioCyc pathways: ketolysis
GO function: acetyl-CoA C-acetyltransferase activity (EXP); coenzyme binding (IEA); metal ion binding (IEA)
GO process: adipose tissue development (IEA); brain development (IEA); branched-chain amino acid catabolic process (TAS); cellular ketone body metabolic process (TAS); cellular lipid metabolic process (TAS); cellular nitrogen compound metabolic process (TAS); ketone body biosynthetic process (TAS); ketone body catabolic process (TAS); liver development (IEA); metanephric proximal convoluted tubule development (IEA); protein homooligomerization (IEA); response to hormone (IEA); response to organic cyclic compound (IEA); response to starvation (IEA); small molecule metabolic process (TAS)
GO component: extracellular vesicular exosome (IDA); mitochondrial inner membrane (IEA); mitochondrial matrix (TAS); mitochondrion (IDA)
Domains: Thiolase; Thiolase, C-terminal; Thiolase, N-terminal; Thiolase, active site; Thiolase, acyl-enzyme intermediate active site; Thiolase, conserved site; Thiolase-like; Thiolase-like, subgroup